ROS Detoxification in Escherichia coli C
Subsystem of iEC1344_C, a genome-scale metabolic model of Escherichia coli C. It holds 2 reactions and 4 genes.
The model file names no subsystems; reactions are grouped by the subsystem or pathway that their identifiers have in BiGG, VMH, KEGG or MetaCyc, so a group may be only a fragment of its pathway.

reaction | equation | compartment | EC | gene rule | PMID
Catalase | 2 Hydrogen peroxide => 2 H2O + O2 | cytosol | 1.11.1.21, 1.11.1.6 | KatE [locus_2620] or KatG [locus_2077] | - Closed in the default model.
Superoxide dismutase | 2 H+ + 2 Superoxide anion => Hydrogen peroxide + O2 | cytosol | 1.15.1.1 | SodA [locus_2039] or SodB [locus_1941] | - Closed in the default model.

Genes: KatE, KatG, SodA, SodB